Insulin/IGF pathway-mitogen activated protein kinase kinase/MAP kinase cascade

Organism: multiple species (generic pathway)
Source: PANTHER Pathway P00032

The insulin receptor (IR), insulin-like growth factor receptor (IGFR), and insulin-receptor-related receptor (IRR) form a subgroup of receptor tyrosine kinases that activate the mitogenic MAP kinase signalling cascade. The activated IR regulates cellular uptake and metabolism of fuels, while the activated IGFR promotes cell growth.
Medline=11737239
Medline=11739335
Medline=11897402
Medline=12169433
Medline=12175645
Medline=12360255
PMID: 11737239
PMID: 11739335
PMID: 11897402
PMID: 12169433
PMID: 12175645
PMID: 12360255

Outcomes:
- Gene transcription: activated by: c-fos {active}
- Gene transcription: activated by: ELK {active}

Steps (the source gives no order; links and order are inferred where one step's product is used by another):

Step 1. Heterodimer association
Inputs: INSR IGF-R IRR [cytosol] + Insulin IGF
Outputs: Complex (Insulin IGF/INSR IGF-R IRR) [cytosol]
Where:
  INSR IGF-R IRR: family of Homo sapiens INSRR, IGF1R, IGF2R, INSR; Bos taurus INSRR, IGF2R, INSR; Branchiostoma floridae LOC118410612; Canis lupus familiaris INSR, INSRR; Danio rerio igf1ra; Gallus gallus IGF2R; Macaca mulatta IGF1R, IGF2R; Monodelphis domestica A0A5F8HGW3, IGF2R; Mus musculus Igf1r, Insrr, Insr, Igf2r; Pan troglodytes IGF2R, IGF1R, INSRR, INSR; Rattus norvegicus Igf2r, Insr, Igf1r, Insrr
  Insulin IGF: family of Homo sapiens IGF2, INSRR, INS, IGF1R, IGF1, INSR; Bos taurus INSRR, IGF1, INS, IGF2, INSR; Branchiostoma floridae LOC118410612; Canis lupus familiaris INS, INSR, INSRR; Danio rerio ins, igf2b, igf1, igf1rb, igf2a, igf1ra; Drosophila melanogaster InR; Gallus gallus IGF2, INS, IGF1; Macaca mulatta IGF1R; Monodelphis domestica A0A5F8HGW3; Mus musculus Igf1r, Igf2, Insrr, Insr, Igf1, Ins1, Ins2; Ornithorhynchus anatinus IGF1; Pan troglodytes IGF1R, INSRR, INSR, INS; Rattus norvegicus Ins2, Insr, Igf2, Igf1r, Insrr, Igf1, Ins1
  Complex (Insulin IGF/INSR IGF-R IRR) = complex of INSR IGF-R IRR, Insulin IGF
Followed by: step 2

Step 2. State transition
Inputs: ATP + IRS 1-4
Outputs: ADP + IRS 1-4 {active}
Compartment: cytosol
Catalysed by: Complex (Insulin IGF/INSR IGF-R IRR)
Where:
  IRS 1-4: family of Homo sapiens IRS2, IRS1, IRS4; Bos taurus IRS1; Drosophila melanogaster chico; Macaca mulatta IRS1, IRS2; Mus musculus Irs4, Irs1; Pan troglodytes IRS1; Rattus norvegicus Irs1, Irs3; Xenopus tropicalis irs4
Followed by: step 3

Step 3. State transition
Inputs: Grb2
Outputs: Grb2 {active}
Compartment: cytosol
Catalysed by: IRS 1-4 {active}
Where:
  Grb2: family of Caenorhabditis briggsae A0AAE9FGQ9; Caenorhabditis elegans sem-5; Danio rerio grb2a, grb2b; Drosophila melanogaster drk; Mus musculus Grb2
Followed by: step 4

Step 4. Heterodimer association
Inputs: Grb2 {active} + SOS
Outputs: Complex (SOS/Grb2)
Compartment: cytosol
Where:
  SOS: family of Homo sapiens SOS2, SOS1; Bos taurus SOS1; Canis lupus familiaris SOS2, SOS1; Dictyostelium discoideum gefA, gefY, gefR, gefB; Drosophila melanogaster Sos; Macaca mulatta SOS2; Monodelphis domestica A0A5F8GMH3, SOS2; Mus musculus Sos2, Sos1; Ornithorhynchus anatinus SOS2, SOS1; Pan troglodytes SOS1, SOS2; Rattus norvegicus Sos2, Sos1
  Complex (SOS/Grb2) = complex of SOS, Grb2 {active}
Followed by: step 5

Step 5. State transition
Inputs: Ras
Outputs: Ras {active}
Compartment: cytosol
Catalysed by: Complex (SOS/Grb2)
Where:
  Ras: family of Homo sapiens RASA1; Bos taurus RASA1; Macaca mulatta RASA1; Mus musculus Rasa1; Ornithorhynchus anatinus RASA1; Pan troglodytes RASA1; Rattus norvegicus Rasa1
Followed by: step 6

Step 6. State transition
Inputs: ATP + Raf
Outputs: ADP + Raf {active}
Compartment: cytosol
Catalysed by: Ras {active}
Where:
  Raf: family of Homo sapiens RAF1; Arabidopsis thaliana STY8, At5g58950, At3g06640, STY46, At4g24480, EDR1, At4g23050, MKD1, STY17, SIS8, AT3G58640, STY13, CTR1, RAF28, RAF11; Canis lupus familiaris RAF1; Dictyostelium discoideum DDB_G0271682; Gallus gallus RAF1; Macaca mulatta RAF1; Monodelphis domestica F7BRK5; Mus musculus Raf1; Oryza sativa Japonica Group Os01g0641000; Pan troglodytes RAF1; Rattus norvegicus Raf1
Followed by: step 7

Step 7. State transition
Inputs: ATP + MEK
Outputs: ADP + MEK {active}
Compartment: cytosol
Catalysed by: Raf {active}
Where:
  MEK: family of Homo sapiens MAP2K1, MAP2K2, MAP2K3; Anopheles gambiae 1271952; Bos taurus MAP2K1; Canis lupus familiaris MAP2K2; Danio rerio map2k4a; Drosophila melanogaster Dsor1, Mkk4; Gallus gallus MAP2K2; Macaca mulatta MAP2K1; Monodelphis domestica MAP2K1; Mus musculus Map2k3, Map2k1, Map2k2; Ornithorhynchus anatinus MAP2K3; Pan troglodytes MAP2K1, MAP2K2; Rattus norvegicus Map2k4, Map2k3, Map2k2, Map2k1
Followed by: step 8

Step 8. State transition
Inputs: ATP + ERK
Outputs: ADP + ERK {active}
Compartment: cytosol
Catalysed by: MEK {active}
Where:
  ERK: family of Homo sapiens MAPK3, MAPK1; Arabidopsis thaliana MPK11, MPK7, MPK10, MPK2, MPK4, MPK6, MPK1, MPK13, MPK14, MPK3; Aspergillus nidulans FGSC A4 mpkB; Bos taurus MAPK3; Caenorhabditis elegans mpk-1; Candida albicans SC5314 CEK1; Canis lupus familiaris MAPK1, A0A8I3NHW4; Chlamydomonas reinhardtii CHLRE_01g010000v5; Danio rerio mapk3, mapk1; Macaca mulatta MAPK3, MAPK1; Monodelphis domestica MAPK1, MAPK3, F7E823; Mus musculus Mapk3, Mapk1; Mycosarcoma maydis UMAG_03305; Neurospora crassa OR74A mak-2; Oryza sativa Japonica Group MPK5, MPK4, MPK3, MPK1; Pan troglodytes MAPK3, MAPK1; Parastagonospora nodorum SN15 A0A7U2HYS4; Rattus norvegicus Mapk1, Mapk3; Saccharomyces cerevisiae S288C KSS1, FUS3; Schizosaccharomyces pombe 972h- spk1; Sclerotinia sclerotiorum 1980 UF-70 SS1G_11866
Followed by: step 9, step 11

Step 9. State transition
Inputs: P90 RSK
Outputs: P90 RSK {active}
Compartment: cytosol
Catalysed by: ERK {active}
Where:
  P90 RSK: family of Homo sapiens RPS6KA2, RPS6KB1, RPS6KA5, RPS6KA3, RPS6KA4, RPS6KA6, RPS6KA1, RPS6KB2; Anopheles gambiae AGAP003040; Bos taurus RPS6KA1, RPS6KA4, RPS6KA2, RPS6KB2, RPS6KA5, RPS6KB1; Caenorhabditis briggsae A0AAE9E6S1; Caenorhabditis elegans rsks-1, rskn-1; Canis lupus familiaris RPS6KB1, RPS6KB2, RPS6KA3; Drosophila melanogaster S6kII, JIL-1; Gallus gallus RPS6KA3, RPS6KA2, RPS6KB1, RPS6KA, RPS6KA5; Macaca mulatta RPS6KA5, RPS6KA3, RPS6KB1, RPS6KA4, RPS6KB2, RPS6KA1; Monodelphis domestica RPS6KA3, F7BTW0, RPS6KA2; Mus musculus Rps6ka4, Rps6ka3, Rps6kb1, Rps6kb2, Rps6ka1, Rps6ka2; Ornithorhynchus anatinus RPS6KA3, RPS6KB1; Pan troglodytes RPS6KB1, RPS6KA6, RPS6KB2, RPS6KA1, RPS6KA5, RPS6KA4; Rattus norvegicus Rps6ka2, Rps6ka4, Rps6ka3, Rps6kb2, Rps6kb1
Followed by: step 10

Step 10. State transition
Inputs: c-fos
Outputs: c-fos {active}
Compartment: cytosol
Catalysed by: P90 RSK {active}
Where:
  c-fos: family of Homo sapiens FOS; Bos taurus FOS; Canis lupus familiaris FOS; Danio rerio fosab; Macaca mulatta FOS; Monodelphis domestica FOS; Mus musculus Fos; Pan troglodytes FOS; Rattus norvegicus Fos; Xenopus tropicalis fos
Followed by: Gene transcription

Step 11. State transition
Inputs: ELK
Outputs: ELK {active}
Compartment: cytosol
Catalysed by: ERK {active}
Where:
  ELK: family of Homo sapiens ELK1; Mus musculus Elk1; Rattus norvegicus Elk1; Strongylocentrotus purpuratus GeneID_373486
Followed by: Gene transcription

Members (29): ELK1, FOS, IGF1, IGF1R, IGF2, IGF2R, INS, INSR, INSRR, IRS1, IRS2, IRS4, MAP2K1, MAP2K2, MAP2K3, MAPK1, MAPK3, RAF1, RASA1, RPS6KA1, RPS6KA2, RPS6KA3, RPS6KA4, RPS6KA5, RPS6KA6, RPS6KB1, RPS6KB2, SOS1, SOS2